Oxamic Acid
Homo sapiens, Comparative Toxicogenomics Database, MeSH D010072

Oxamic Acid results in decreased activity of protein:
- LDHA (PMID 21332213)

Interactions in context:
- [Oxamic Acid results in decreased activity of LDHA protein] which results in increased susceptibility to Paclitaxel (PMID 21332213)

Effects on cell and tissue processes:
- Oxamic Acid results in increased aerobic respiration, in Lung, Cell Line, Tumor (PMID 25086087)
- Oxamic Acid promotes the reaction [tetrathiomolybdate results in decreased cell population proliferation], in Ovary, Cell Line, Tumor (PMID 24218578)
- Oxamic Acid results in decreased glycolytic process, in Lung, Cell Line, Tumor (PMID 25086087)
- [Oxamic Acid results in decreased glycolytic process] which results in decreased secretion of Lactic Acid, in Lung, Cell Line, Tumor (PMID 25086087)
